MNXR151002: acyl-CoA 6-desaturase

Reaction: (6Z,9Z,12Z,15Z,18Z)-tetracosapentaenoyl-CoA (MNXM1103884) + 2 an oxidized b-type cytochrome (MNXM726594) + 2 H2O (WATER) = (9Z,12Z,15Z,18Z)-tetracosatetraenoyl-CoA (MNXM1104014) + 2 a reduced b-type cytochrome (MNXM726611) + O2 (MNXM735438)
Not balanced or not checked.
EC numbers: 1.14.19.3 (acyl-CoA 6-desaturase)

The same reaction in each source database:
- MetaCyc RXN-17112: (9Z,12Z,15Z,18Z)-tetracosatetraenoyl-CoA + dioxygen + 2 a ferrocytochrome b5 + 2 H+ => (6Z,9Z,12Z,15Z,18Z)-tetracosapentaenoyl-CoA + 2 H2O + 2 a ferricytochrome b5
